UMP biosynthesis via salvage pathway in Thermus thermophilus (strain ATCC BAA-163 / DSM 7039 / HB27)

Class: Pyrimidine metabolism

Sub-pathway: UMP from uracil
Step 1 of 1: Uracil phosphoribosyltransferase, gene upp (TT_C0946), UniProt Q72J35, EC 2.4.2.9
  UMP + diphosphate = 5-phospho-alpha-D-ribose 1-diphosphate + uracil [RHEA:13017]
  Cofactors: Mg(2+)
  Regulation: Allosterically activated by GTP.
  Function: Catalyzes the conversion of uracil and 5-phospho-alpha-D-ribose 1-diphosphate (PRPP) to UMP and diphosphate.
  Evidence for the pathway: by sequence model

Sub-pathway: UMP from uridine
Step 1 of 1: Uridine kinase, gene udk (TT_C0210), UniProt Q72L53, EC 2.7.1.48
  uridine + ATP = UMP + ADP + H(+) [RHEA:16825]
  cytidine + ATP = CMP + ADP + H(+) [RHEA:24674]
  Location: Cytoplasm
  Evidence for the pathway: by sequence model
